Relations of Homo sapiens ATP7B in HumanCyc, through Pathway Commons
These relations were computed from reaction records, so a cited paper may support only one of the underlying steps.

ATP7B controls transport of the chemical copper(2+) [PMID 7626145, 8298639, 9307043].